Gene list: LYSINE_DEGRADATION_II
Species: Arabidopsis thaliana
Database: PlantGSEA
Description: lysine degradation II
Collection: other

Genes (11):
AACT1 ACAT2 AIM1 ALDH7B4 AT3G15290 AT4G16800 AT4G33150 ECH2 ECHIA MFP2 PAS2
